MNXR180193: TR_met1101_c_r

Reaction: a reduced hemoprotein [side 1] = a reduced hemoprotein [side 2]
Mass and charge balanced. Transport between compartments.
Compounds:
- a reduced hemoprotein (MNXM21529; metacycM:Reduced-hemoproteins)

The same reaction in each source database:
- ModelSEED rxn32627 (TR_met1101_c_r): Reduced-hemoproteins [inside] = Reduced-hemoproteins [outside]
